Pathway: menaquinone biosynthesis
Organism: Pseudomonas paraeruginosa (strain DSM 24068 / PA7) (Pseudomonas aeruginosa (strain PA7))

Class: Quinol/quinone metabolism

Sub-pathway: menaquinol from 1,4-dihydroxy-2-naphthoate
Step 2 of 2: Ubiquinone/menaquinone biosynthesis C-methyltransferase UbiE, gene ubiE (PSPA7_5802), UniProt A6VDI6, EC 2.1.1.163, 2.1.1.201
  a 2-demethylmenaquinol + S-adenosyl-L-methionine = a menaquinol + S-adenosyl-L-homocysteine + H(+) [RHEA:42640]
  a 2-methoxy-6-(all-trans-polyprenyl)benzene-1,4-diol + S-adenosyl-L-methionine = a 5-methoxy-2-methyl-3-(all-trans-polyprenyl)benzene-1,4-diol + S-adenosyl-L-homocysteine + H(+) [RHEA:28286]
  Function: Methyltransferase required for the conversion of demethylmenaquinol (DMKH2) to menaquinol (MKH2) and the conversion of 2-polyprenyl-6-methoxy-1,4-benzoquinol (DDMQH2) to 2-polyprenyl-3-methyl-6-methoxy-1,4-benzoquinol (DMQH2).
  Evidence for the pathway: by sequence model
